Pathway figure: Pathways for assimilation of exogenous acetate
Paper: Evidence that a Metabolic Microcompartment Contains and Recycles Private Cofactor Pools. Douglas L. Huseby, et al. J Bacteriol. 2013 Jun;195(12):2864-2879. PMC3697265, Fig 5
Candidate Homo sapiens genes, from OCR of the figure and alias matching: MFAP1, WDTC1, PTCRA

Caption: Pathways for assimilation of exogenous acetate. (A) Standard pathways for assimilating exogenous acetate; (B) pathway for the test strain used to examine microcompartment function. The housekeeping enzymes Pta and Acs were genetically removed, leaving a strain that possesses AckA but lacks a complete route from acetate to acetyl-CoA. Induction of the ethanolamine operon leads to production of the EutD protein but does not allow growth on acetate (left line from acetyl-PO4), unless the compartment is disrupted by mutations that remove shell proteins (right arrow from acetyl-PO4).
